MNXR201424: reaction in the MetaNetX namespace

Reaction: beta-D-glucosyl-N-octanoylsphing-4E-enine (MNXM103358) + cholesterol (MNXM726122) = N-octanoylsphing-4-enine (MNXM147181) + cholesteryl 3-beta-D-glucoside (MNXM735338)
Mass and charge balanced.

The same reaction in each source database:
- Rhea 70303: beta-D-glucosyl-N-octanoylsphing-4E-enine + cholesterol = N-octanoylsphing-4-enine + cholesteryl 3-beta-D-glucoside
